DNA replication
Organism: Drosophila melanogaster. WikiPathways WP565.
Classified as: DNA replication pathway

DNA replication, the basis for biological inheritance, is a fundamental process occurring in all living organisms to copy their DNA. This process is "replication" in that each strand of the original double-stranded DNA molecule serves as template for the reproduction of the complementary strand. Hence, following DNA replication, two identical DNA molecules have been produced from a single double-stranded DNA molecule. Cellular proofreading and error-checking mechanisms ensure near perfect fidelity for DNA replication.

Source: wikipedia:DNA_replication

Steps of the pathway:
- Phosphorylated Cdc6 leads to Ubiquitinated Cdc6
- Ubiquitinated Cdc6 leads to Degraded by proteasome in cytosol
- Phosphorylated Orc1 leads to Ubiquitinated Orc1
- Ubiquitinated Orc1 leads to Degraded by proteasome in cytosol
- Cdt1 -- Cdt1

Also drawn, without a connecting line: Mcm3; GMNN; dpa; dup; Mcm5; RpL40; CDK2; Mcm6; Ubi-p63E; ASK; Mcm7; CG9273 (RPA2); RPA3; DNApol-alpha180 (PolA1); DNAprim (Prim2); RPA4; DNApol-epsilon (PolE1); dCTP; CTP; dGTP; GTP; dUTP; UTP; dATP; ATP; RfC3; CG8142; RfC38; RfC40; CG12018 (PolD2); POLD3; POLD4

Gene products (38): Mcm6, Mcm7, Orc6, Cdk2, dup, Orc3, PolD2, RPA2, PolD1, Mcm10, Mcm3, RpL40, PolE2, Cdc6, Mcm2, Cdc45, dpa, Ubi-p63E, CG8142, RPA3, Orc2, PolE1, Cdc7, RfC4, RfC38, RPA1, Orc4, Prim2, PolA1, Orc5, PolA2, Prim1, RfC3, Mcm5, Orc1, PCNA, PolD3, Gnf1

Small molecules: Ubiquitin, UTP, dUTP, dGTP, GTP, ATP, CTP, dATP, ADP, dCTP

Diagram labels: 1. Assembly of the pre-replicative complex; Orc3; Orc Complex; Origin; Orc complex; Orc2; Cdc6; Orc5; Cdt1; Orc4; Mcm2; Orc1; Mcm3; Mcm4; Mcm5; Mcm6; Mcm7; Geminin; 2. Activation of the pre-replicative complex; Mcm10; DNA polymerase alpha: primase: origin complex; DNA Polymerase; Primase; 3. DNA replication initiation; RNA primer-DNA primer; 4. Switching of origins to post-replicative state; with the replication fork; 5. Leading/lagging strand synthesis; RFC36; RFC37; RFC38; RFC40; RFC140; RFC Heteropentamer:RNA primer-DNA primer; Processive complex; RFC Heteropentamer:RNA primer-DNA primer:; PCNA homotrimer; p49; p58; p70
References:
- Kelly TJ et al. (2000) Regulation of chromosome replication. Annu Rev Biochem. PMID 10966477
- Bell SP et al. (2002) DNA replication in eukaryotic cells. Annu Rev Biochem. PMID 12045100